MNXR136895: 3oxoacyl-acp reductase (c16:1(c7))

Reaction: cis-3-hydroxyhexadec-7-enoyl-acp + NADP(+) = cis-3-oxohexadec-7-enoyl-acp + NADPH
Not balanced or not checked.

The same reaction in each source database:
- ModelSEED rxn12318 (3oxoacyl-acp reductase (c16:1(c7)); C16:1(C7)-3OXOACP-REDUCTASE-RXN): NADPH + cis-3-oxohexadec-7-enoyl-acp = NADP + cis-3-hydroxyhexadec-7-enoyl-acp
